Pathway figure: Possible molecular mechanism underlying the anti-angiogenic effects of Orostachys japonica against tumor cells, primarily, a blockade of the VEGF-VEGFR2 pathway
Paper: Beneficial Actions of Orostachys japonica and Its Compounds against Tumors via MAPK Signaling Pathways. Soyoung Hur, et al. Nutrients. 2021 Feb;13(2):555. PMC7915109, F2
Candidate Homo sapiens genes, from OCR of the figure and alias matching: KDR, SRC, VEGFD, VEGFB, PGF, VEGFA, VEGFC, FGF1, FGF7, FGF8, FGF10, FGF11, FGF12, FGF13, FGF14, FGF23, FGF18, FGF20, FGF22, FGF2, FGF3, FGF4, FGF5, FGF6, FGF9, FGF17, FGF16, FGF19, FGF21

Caption: Possible molecular mechanism underlying the anti-angiogenic effects of Orostachys japonica against tumor cells, primarily, a blockade of the VEGF-VEGFR2 pathway. The downregulation of ERK and Akt by O. japonica in tumor cells results in the inhibition of VEGF and bFGF expression. The reduction of VEGF secretion from tumor cells by O. japonica can suppress the VEGF-VEGFR2 pathway in endothelial cells, thereby sequentially inhibiting phosphorylation of the FAK and Src, PI3K/Akt/mTOR, and MAPK pathways. ERK: extracellular signal-regulated kinases; Akt: protein kinase B; VEGF: vascular endothelial growth factor; bFGF: basic fibroblast growth factor; FAK: focal adhesion kinase; Src: proto-oncogene tyrosine-protein; PI3K: phosphoinositide 3-kinases; mTOR: mammalian target of rapamycin.
